MNXR115861: holo-[acyl-carrier-protein] synthase

Reaction: adenosine 3',5'-bisphosphate (MNXM1103458) + a holo-[2,3-dihydroxybenzoyl-carrier protein] (MNXM147417) + H(+) (MNXM1) = an apo-[2,3-dihydroxybenzoyl-carrier protein] (MNXM148907) + CoA (MNXM727276)
Mass and charge balanced.
EC numbers: 2.7.8.7 (holo-[acyl-carrier-protein] synthase)

The same reaction in each source database:
- MetaCyc ENTDB-RXN: an apo-[2,3-dihydroxybenzoyl-carrier protein] + coenzyme A => a holo-[2,3-dihydroxybenzoyl-carrier protein] + adenosine 3',5'-bisphosphate + H+
